Reaction: 2,3,4,5,6-Pentafluoro-L-phenylalanine <-> NH3 + 2,3,4,5,6-Pentafluoro-trans-cinnamate (SABIO-RK)
MetaNetX Reaction: MNXR130624

Petroselinum crispum: phenylalanine ammonia-lyase (EC 4.3.1.24).
  - 2,3,4,5,6-Pentafluoro-L-phenylalanine => NH3 + 2,3,4,5,6-Pentafluoro-trans-cinnamate; recombinant; pH 8.8, 30 °C; Km(2,3,4,5,6-Pentafluoro-L-phenylalanine) 7.6e-05 M, concentration(2,3,4,5,6-Pentafluoro-L-phenylalanine) 5e-05 to 0.01 M